Hypoparathyroidism
KEGG disease H01862
Category: Endocrine and metabolic disease

Hypoparathyroidism is characterized by hypocalcemia and hyperphosphatemia resulting from insufficient or defective parathyroid hormone (PTH) action. PTH is a key calcium regulating hormone essential for calcium homeostasis, vitamin D-dependant calcium absorption, renal calcium reabsorption and renal phosphate clearance. Hypocalcemic patients can present with a wide range of symptoms, including fatigue, cramping, tetany, seizures and congestive heart failure. Mild chronic hypocalcemia can be asymptomatic. The most common cause of hypoparathyroidism is iatrogenic in the setting of anterior neck surgery. Hypoparathyroidism may be due to congenital or acquired disorders. Causes include autoimmune diseases, genetic abnormalities, destruction or infiltrative disorders of the parathyroids. Hypoparathyroidism may be further classified as isolated or syndromic. Genetic syndromes with hypoparathyroidism include DiGeorge syndrome (H01524), HDR syndrome (H01271), Kenny-Caffey syndrome (H00619), Kearns-Sayre syndrome (H01355), and so on. Isolated hypoparathyroidism has been reported as apparently sporadic, or as a familial trait with either autosomal dominant, autosomal recessive, or X chromosome-linked inheritance. Mutations in the preproPTH gene have been described in both autosomal dominant and autosomal recessive forms of familial isolated hypoparathyroidism. And a mutation of the parathyroid-specific transcription factor GCMB (GCM2) gene has also been reported in autosomal recessive hypoparathyroidism. Oral calcium and vitamin D analogs are critical in the treatment of hypocalcemia.

Genes
* (FIH1) PTH (parathyroid hormone)
* (FIH2) GCM2 (glial cells missing transcription factor 2)

Networks
* CaSR-PTH signaling (nt06318)

Drugs
* Calcitriol
* Parathyroid hormone (human)
* Palopegteriparatide

Subgroups
* Familial isolated hypoparathyroidism (FIH)

Classification
* Human diseases in ICD-11 classification > 05 Endocrine, nutritional or metabolic diseases > Endocrine diseases > Disorders of the parathyroids or parathyroid hormone system > 5A50  Hypoparathyroidism
* Pathway-based classification of diseases > Endocrine system > nt06318  CaSR-PTH signaling

Comment
* See also H01524 DiGeorge syndrome, H01271 HDR syndrome, H00619 Kenny-Caffey syndrome, and H01355 Kearns-Sayre syndrome.

Cross-references
* ICD-11: 5A50
* MeSH: D007011
* OMIM: 146200 618883

References
* Al-Azem H and Khan AA. Hypoparathyroidism. Best Pract Res Clin Endocrinol Metab 26:517-22 (2012) PMID:22863393 [drug]
* Arnold A et al. Mutation of the signal peptide-encoding region of the preproparathyroid hormone gene in familial isolated hypoparathyroidism. J Clin Invest 86:1084-7 (1990) PMID:2212001 [FIH1]
* Ding C et al. Familial isolated hypoparathyroidism caused by a mutation in the gene for the transcription factor GCMB. J Clin Invest 108:1215-20 (2001) PMID:11602629 [FIH2]
* Thomee C et al. GCMB mutation in familial isolated hypoparathyroidism with residual secretion of parathyroid hormone. J Clin Endocrinol Metab 90:2487-92 (2005) PMID:15728199 [FIH2]
